KRT18P55 (Homo sapiens): relations recorded in Comparative Toxicogenomics Database
Pathway Commons computed the links between genes from records about chemicals. Many just mean that two genes share a chemical or a treatment in the cited papers.

KRT18P55 has its expression controlled by INS [PMID 28628672].
KRT18P55 is affected by 17beta-estradiol [PMID 23019147]; 2,3,7,8-tetrachlorodibenzodioxine [PMID 26238291]; 3-isobutyl-1-methyl-7H-xanthine [PMID 28628672]; Aflatoxin B2 alpha [PMID 30157460]; benzo[a]pyrene [PMID 26238291]; dexamethasone [PMID 28628672]; hydrogen peroxide [PMID 20044591]; indometacin [PMID 28628672]; temozolomide [PMID 31758290].